Metabolic pathway of homoarginine (hArg) synthesis and associated substrates
Mechanisms of Homoarginine: Looking Beyond Clinical Outcomes. Ashley Zubkowski, et al. Acta Physiol (Oxf). 2025 Jan 16;241(2). PMC11737358, F2

Metabolic pathway of homoarginine (hArg) synthesis and associated substrates. Nitric oxide enters cells by diffusion where its products interact with multiple enzymes (CPS1, carbamoyl phosphate synthetase 1; ASS1, argininosuccinate synthase; ASL, argininosuccinate lyase) in a homologue urea cycle including ornithine transcarbamoylase (OTC) to create hArg. Arginase (ARG1) can then breakdown hArg into lysine. HArg is also synthesized from lysine and Arg by the arginine: glycine amidinotransferase (AGAT) enzyme. Figure created on PathBank 2.0.23

Automatic matches of the figure's words to Homo sapiens gene names (unchecked): OTC, GATM, ARG1, SLCO4C1, ASL, ASS1
